glucose tolerance factor
organism not stated, Comparative Toxicogenomics Database, MeSH C015240

Glucose tolerance factor results in increased activity of protein:
- INSR (PMID 10824953)
